MNXR147812: N-acylneuraminate-9-phosphate synthase

Reaction: N-Acylneuraminate 9-phosphate (MNXM733303) + phosphate (MNXM9) = N-Acyl-D-mannosamine 6-phosphate (MNXM733792) + phosphoenolpyruvate (MNXM73) + H2O (WATER)
Not balanced or not checked.
EC numbers: 2.5.1.57 (N-acylneuraminate-9-phosphate synthase)

The same reaction in each source database:
- SABIO-RK 2646: Phosphate + N-Acylneuraminate 9-phosphate = Phosphoenolpyruvate + H2O + N-Acyl-D-mannosamine 6-phosphate
